dCTP + H2O = 2'-deoxycytidine + triphosphate + H(+)
Rhea reaction RHEA:80083

Left side:
- dCTP [dCTP(4−)]: CHEBI:61481; formula C9H12N3O13P3, charge -4; SMILES Nc1ccn([C@H]2C[C@H](O)[C@@H](COP(=O)([O-])OP(=O)([O-])OP(=O)([O-])[O-])O2)c(=O)n1
- H2O [water]: CHEBI:15377; formula H2O, charge 0; SMILES O
Right side:
- 2'-deoxycytidine: CHEBI:15698; formula C9H13N3O4, charge 0; SMILES Nc1ccn([C@H]2C[C@H](O)[C@@H](CO)O2)c(=O)n1
- triphosphate [triphosphate(5−)]: CHEBI:18036; formula O10P3, charge -5; SMILES O=P([O-])([O-])OP(=O)([O-])OP(=O)([O-])[O-]
- H(+) [hydron]: CHEBI:15378; formula H, charge 1; SMILES [H+]
Reaction SMILES (left to right): NC1=NC(=O)N([C@H]2C[C@H](O)[C@@H](COP(=O)([O-])OP(=O)([O-])OP(=O)([O-])[O-])O2)C=C1.[H]O[H]>>NC1=NC(=O)N([C@H]2C[C@H](O)[C@@H](CO)O2)C=C1.O=P([O-])([O-])OP(=O)([O-])OP(=O)([O-])[O-].[H+]
Status: approved, chemically balanced.
Gene Ontology function: GO:0106375 deoxynucleoside triphosphate hydrolase activity
Specific form of: a 2'-deoxyribonucleoside 5'-triphosphate + H2O = a 2'-deoxyribonucleoside + triphosphate + H(+) (RHEA:46148)

Enzymes curated in Swiss-Prot (6 proteins, 6 organisms):
- Homo sapiens (Human): SAMHD1, Deoxynucleoside triphosphate triphosphohydrolase SAMHD1 (Q9Y3Z3; physiological direction left-to-right; experimental; PMID:22056990, PMID:22069334, PMID:24217394, PMID:26294762, PMID:26431200, PMID:29379009, PMID:31291580)
- Mus musculus (Mouse): Samhd1, Deoxynucleoside triphosphate triphosphohydrolase SAMHD1 (Q60710; physiological direction left-to-right; experimental; PMID:29379009, PMID:31548683)
- Bos taurus (Bovine): SAMHD1, Deoxynucleoside triphosphate triphosphohydrolase SAMHD1 (Q0VCA5; physiological direction left-to-right; by similarity)
- Danio rerio (Zebrafish) (Brachydanio rerio): samhd1, Deoxynucleoside triphosphate triphosphohydrolase SAMHD1 (Q502K2; physiological direction left-to-right; by similarity)
- Gallus gallus (Chicken): SAMHD1, Deoxynucleoside triphosphate triphosphohydrolase SAMHD1 (Q5ZJL9; physiological direction left-to-right; by similarity)
- Xenopus laevis (African clawed frog): samhd1, Deoxynucleoside triphosphate triphosphohydrolase SAMHD1 (Q6INN8; physiological direction left-to-right; by similarity)

Literature: PMID:26294762, PMID:22069334
